Transport and activation mechanisms of the JAK/STAT signaling pathway and its involvement in the pathophysiology of sepsis
Decoding Sepsis: Unraveling Key Signaling Pathways for Targeted Therapies. Lingxuan Tang, et al. Research (Wash D C). 2025 Oct 01;8(NA). PMC12484860, F2

The transport and activation mechanisms of the JAK/STAT signaling pathway and its involvement in the pathophysiology of sepsis. Cytokines such as IFN-γ or IL-6 bind to cell surface receptors, activating JAK kinases, which phosphorylate STAT proteins. These phosphorylated STAT proteins dimerize and move to the nucleus and regulate genes related to inflammation, cell survival, and differentiation. Abnormal JAK/STAT activation can drive disease progression, impacting immune cell function and causing tissue damage and organ dysfunction. (By Figdraw.)

Possible Homo sapiens genes, matched automatically to the figure's text: JAK2, STAT3, IRS1, SOCS3, PDK1
